EC 2.8.2 (BRENDA)
KEGG pathways: Biosynthesis of secondary metabolites; Glucosinolate biosynthesis; Microbial metabolism in diverse environments; Polycyclic aromatic hydrocarbon degradation
MetaCyc pathways: ABH and Lewis epitopes biosynthesis from type 2 precursor disaccharide; chondroitin sulfate biosynthesis; curacin A biosynthesis; cylindrospermopsin biosynthesis; dermatan sulfate biosynthesis; glucosinolate biosynthesis from dihomomethionine; glucosinolate biosynthesis from homomethionine; glucosinolate biosynthesis from tyrosine; heparan sulfate biosynthesis